Caption: Model for the role of SWI/SNF in excision repair. Our data suggest that repair factors recruit SWI/SNF to lesion sites to remodel the nucleosome (left arm) but do not exclude the alternative pathway, in which remodeling by SWI/SNF first accelerates the assembly of the repair factors to form PIC1 (right arm). SWI/SNF may contribute to the subsequent steps, PIC2 and PIC3 formation, as well. Circles indicate histones, asterisks indicate DNA damage, and the half arrow indicates repair synthesis. F/1, XPF/ERCC1.
Paper: The SWI/SNF Chromatin-Remodeling Factor Stimulates Repair by Human Excision Nuclease in the Mononucleosome Core Particle. Ryujiro Hara, et al. Mol Cell Biol. 2002 Oct;22(19):6779-6787. PMC134043, F7
Pathway figure: Model for the role of SWI/SNF in excision repair
